KCNAB3: innate immunity interactions
Curated in InnateDB. Organism: Homo sapiens.

- APP interacts with KCNAB3 (physical association). protein array, PMID 21832049